Tretinoin (part 10 of 10)
Mus musculus, Comparative Toxicogenomics Database, MeSH D014212

- [bisphenol F co-treated with Tretinoin] results in decreased expression of ZDHHC4 mRNA (PMID 30951980)
- [mono-(2-ethylhexyl)phthalate co-treated with Tretinoin] results in increased expression of ZFP36L1-PS mRNA (PMID 36189433)
- [bisphenol A co-treated with Tretinoin] results in increased expression of ZFP36L3 mRNA (PMID 30951980)
- [mono-(2-ethylhexyl)phthalate co-treated with Tretinoin] results in increased expression of ZFP488 mRNA (PMID 36189433)
- [bisphenol A co-treated with Tretinoin] results in decreased expression of ZFP600 mRNA (PMID 30951980)
- [mono-(2-ethylhexyl)phthalate co-treated with Tretinoin] results in decreased expression of ZFP831 mRNA (PMID 36189433)
- [bisphenol A co-treated with Tretinoin] results in increased expression of ZFP984 mRNA (PMID 30951980)
- [mono-(2-ethylhexyl)phthalate co-treated with Tretinoin] results in decreased expression of ZG16 mRNA (PMID 36189433)
- [mono-(2-ethylhexyl)phthalate co-treated with Tretinoin] results in increased expression of ZIC5 mRNA (PMID 36189433)
- [mono-(2-ethylhexyl)phthalate co-treated with Tretinoin] results in increased expression of ZIM1 mRNA (PMID 36189433)
- [mono-(2-ethylhexyl)phthalate co-treated with Tretinoin] results in increased expression of ZIM3 mRNA (PMID 36189433)
- [bisphenol F co-treated with Tretinoin] results in decreased expression of ZSCAN4F mRNA (PMID 30951980)

Effects on cell and tissue processes:
- [Tretinoin co-treated with Bucladesine] results in increased acetylcholine biosynthetic process, in Neurons, Cell Line, Tumor (PMID 29665406)
- Tretinoin results in increased activation of meiosis, in Ovary (PMID 22190708)
- Tretinoin results in increased activation of meiosis, in Testis (PMID 22190708)
- [Tretinoin affects aldehyde biosynthetic process] which results in increased abundance of benzaldehyde, in Fetus, Palate (PMID 37278767)
- Tretinoin affects amino acid metabolic process, in Fetus, Palate (PMID 37278767)
- [Tretinoin affects amino acid metabolic process] which results in decreased abundance of 3,4-dihydro-2H-pyrrole-5-carboxylic acid, in Fetus, Palate (PMID 37278767)
- [Tretinoin affects amino acid metabolic process] which results in increased abundance of 2-methylserine, in Fetus, Palate (PMID 37278767)
- [Tretinoin affects amino acid metabolic process] which results in increased abundance of Serine, in Fetus, Palate (PMID 37278767)
- Tretinoin results in increased apoptotic DNA fragmentation, in Melanocytes, Cell Line (PMID 11851873)
- Tretinoin results in increased apoptotic DNA fragmentation, in Leydig Cells, Cell Line (PMID 18668354)
- Tretinoin results in increased apoptotic DNA fragmentation, in Embryo, Mammalian, Palate, Mesenchymal Stem Cells (PMID 18425745)
- MEG3 protein affects the reaction [Tretinoin results in increased apoptotic process], in Embryo, Mammalian, Palate, Mesenchymal Stem Cells, Cells, Cultured (PMID 40024514)
- Tretinoin results in increased apoptotic process, in Testis, Spermatogonia (PMID 21228214)
- Tretinoin results in increased apoptotic process, in Myeloid Cells, Cell Line (PMID 8891335)
- Tretinoin results in increased apoptotic process, in Melanocytes, Cell Line (PMID 11851873)
- Tretinoin results in increased apoptotic process, in Leydig Cells, Cell Line (PMID 18668354)
- Tretinoin results in increased apoptotic process, in Blastocyst, Cell Line (PMID 21626648)
- Tretinoin results in increased apoptotic process, in Embryo, Mammalian, Palate, Mesenchymal Stem Cells, Cells, Cultured (PMID 40024514)
- Tretinoin inhibits the reaction [Dietary Fats promotes the reaction [Lead results in increased astrocyte activation]], in Hippocampus (PMID 34742682)
- Tretinoin inhibits the reaction [Dietary Fats promotes the reaction [[Lead results in increased astrocyte activation] which results in increased expression of GFAP protein]], in Hippocampus (PMID 34742682)
- Tretinoin inhibits the reaction [Lead promotes the reaction [Dietary Fats results in increased astrocyte activation]], in Hippocampus (PMID 34742682)
- Tretinoin inhibits the reaction [Lead promotes the reaction [[Dietary Fats results in increased astrocyte activation] which results in increased expression of GFAP protein]], in Hippocampus (PMID 34742682)
- Tretinoin affects butyrate metabolic process, in Fetus, Palate (PMID 37278767)
- [Tretinoin affects butyrate metabolic process] which results in increased abundance of 2-hydroxybutyric acid, in Fetus, Palate (PMID 37278767)
- Tretinoin inhibits the reaction [TGFB1 protein results in increased cell chemotaxis], in Mesenchymal Stem Cells, Cell Line (PMID 15389595)
- Tretinoin inhibits the reaction [TGFB2 protein results in increased cell chemotaxis], in Mesenchymal Stem Cells, Cell Line (PMID 15389595)
- Tretinoin inhibits the reaction [TGFB3 protein results in increased cell chemotaxis], in Mesenchymal Stem Cells, Cell Line (PMID 15389595)
- [[Tretinoin results in increased positive regulation of phenotypic switching] which affects cell communication] which results in increased expression of and results in increased secretion of PCSK9 protein, in Liver, Hepatocytes (PMID 32929351)
- [[Tretinoin results in increased positive regulation of phenotypic switching] which affects cell communication] which results in increased secretion of Cholesterol, in Liver, Hepatocytes (PMID 32929351)
- [[Tretinoin results in increased positive regulation of phenotypic switching] which affects cell communication] which results in increased secretion of Triglycerides, in Liver, Hepatocytes (PMID 32929351)
- TRIB3 protein inhibits the reaction [[[Tretinoin results in increased positive regulation of phenotypic switching] which affects cell communication] which results in increased secretion of Cholesterol], in Liver, Hepatocytes (PMID 32929351)
- TRIB3 protein inhibits the reaction [[[Tretinoin results in increased positive regulation of phenotypic switching] which affects cell communication] which results in increased secretion of Triglycerides], in Liver, Hepatocytes (PMID 32929351)
- TRIB3 protein promotes the reaction [[[Tretinoin results in increased positive regulation of phenotypic switching] which affects cell communication] which results in increased expression of and results in increased secretion of PCSK9 protein], in Liver, Hepatocytes (PMID 32929351)
- TRIB3 protein promotes the reaction [[[Tretinoin results in increased positive regulation of phenotypic switching] which affects cell communication] which results in increased secretion of Cholesterol], in Liver, Hepatocytes (PMID 32929351)
- TRIB3 protein promotes the reaction [[[Tretinoin results in increased positive regulation of phenotypic switching] which affects cell communication] which results in increased secretion of Triglycerides], in Liver, Hepatocytes (PMID 32929351)
- Tretinoin results in decreased cell cycle, in Embryo, Mammalian, Palate, Mesenchymal Stem Cells (PMID 18425745)
- Tretinoin inhibits the reaction [withaferin A inhibits the reaction [Elements, Radioactive results in increased cell death]], in Lymphocytes (PMID 36716864)
- Tretinoin results in increased cell death, in Extremities (PMID 16445905)
- [Poly I-C co-treated with Tretinoin] promotes the reaction [Tetanus Toxin results in increased cell differentiation], in Dendritic Cells, Follicular (PMID 19692622)
- [Poly I-C co-treated with Tretinoin] promotes the reaction [Tetanus Toxin results in increased cell differentiation], in B-Lymphocytes (PMID 19692622)
- [Poly I-C co-treated with Tretinoin] promotes the reaction [Tetanus Toxin results in increased cell differentiation], in Plasma Cells (PMID 19692622)
- Tretinoin promotes the reaction [Tetanus Toxin results in increased cell differentiation], in Dendritic Cells, Follicular (PMID 19692622)
- Tretinoin promotes the reaction [Tetanus Toxin results in increased cell differentiation], in B-Lymphocytes (PMID 19692622)
- Tretinoin promotes the reaction [Tetanus Toxin results in increased cell differentiation], in Plasma Cells (PMID 19692622)
- Tretinoin results in increased cell differentiation, in Testis, Cell Line, Tumor (PMID 6197180)
- Tretinoin results in increased cell differentiation, in Epidermis (PMID 10940819)
- Tretinoin results in increased cell differentiation, in Melanocytes, Cell Line (PMID 11851873)
- [Tretinoin co-treated with Triiodothyronine] inhibits the reaction [EPO protein results in increased cell population proliferation], in Granulocyte Precursor Cells, Cell Line, Tumor (PMID 9088934)
- [Tretinoin co-treated with Triiodothyronine] results in decreased cell population proliferation, in Erythroblasts, Cells, Cultured (PMID 9088934)
- Tretinoin inhibits the reaction [IL3 protein results in increased cell population proliferation], in Granulocyte Precursor Cells, Cell Line, Tumor (PMID 9088934)
- Tretinoin results in decreased cell population proliferation, in Melanocytes, Cell Line (PMID 11851873)
- Tretinoin results in decreased cell population proliferation, in Erythroblasts, Cells, Cultured (PMID 9088934)
- Tretinoin results in decreased cell population proliferation, in Embryo, Mammalian, Palate, Mesenchymal Stem Cells (PMID 18425745)
- Tretinoin results in decreased cell population proliferation, in Embryonic Stem Cells, Cell Line (PMID 25137620)
- Tretinoin results in decreased cell population proliferation, in Neural Stem Cells, Cell Line (PMID 22634143)
- Tretinoin results in decreased cell population proliferation, in Embryo, Mammalian, Palate, Mesoderm (PMID 33493612)
- Tretinoin results in decreased cell population proliferation, in Fetus, Head, Mesoderm (PMID 37278767)
- Tretinoin results in decreased cell population proliferation, in Embryo, Mammalian, Palate, Mesoderm, Cells, Cultured (PMID 37866657)
- [Tretinoin results in decreased cell population proliferation] which results in decreased expression of MKI67 protein, in Embryo, Mammalian, Palate, Mesoderm, Cells, Cultured (PMID 37866657)
- Tretinoin results in increased cell population proliferation, in Testis, Spermatogonia (PMID 6129843)
- Tretinoin affects cellular aldehyde metabolic process, in Fetus, Palate (PMID 37278767)
- Tretinoin inhibits the reaction [[[Dexamethasone co-treated with 1-Methyl-3-isobutylxanthine co-treated with INS1 protein] affects cellular lipid metabolic process] which results in increased abundance of Lipids], in 3T3-L1 Cells (PMID 34323617)
- MEG3 protein affects the reaction [[Tretinoin co-treated with Tetrachlorodibenzodioxin] results in decreased cellular metabolic process], in Embryo, Mammalian, Palate, Mesenchymal Stem Cells, Cells, Cultured (PMID 40024514)
- MEG3 protein affects the reaction [Tretinoin results in decreased cellular metabolic process], in Embryo, Mammalian, Palate, Mesenchymal Stem Cells, Cells, Cultured (PMID 40024514)
- Tretinoin affects the reaction [HFE protein alternative form affects the reaction [Paraquat results in decreased cellular metabolic process]], in Astrocytes, Cells, Cultured (PMID 32540480)
- [Tretinoin co-treated with Tetrachlorodibenzodioxin] results in decreased cellular metabolic process, in Embryo, Mammalian, Palate, Mesenchymal Stem Cells, Cells, Cultured (PMID 40024514)
- Tretinoin results in decreased cellular metabolic process, in Embryo, Mammalian, Palate, Mesenchymal Stem Cells, Cells, Cultured (PMID 40024514)
- Tretinoin affects cytosine metabolic process, in Fetus, Palate (PMID 37278767)
- [Tretinoin affects cytosine metabolic process] which results in increased abundance of Cytosine, in Fetus, Palate (PMID 37278767)
- Azacitidine inhibits the reaction [[Tretinoin results in increased expression of H2-K1 protein] which results in increased DNA methylation], in Testis, Cell Line, Tumor (PMID 6197180)
- [Tretinoin results in increased expression of H2-K1 protein] which results in increased DNA methylation, in Testis, Cell Line, Tumor (PMID 6197180)
- Chlorpyrifos promotes the reaction [Tretinoin results in increased fat cell differentiation], in Embryo, Mammalian, Cell Line, Tumor (PMID 28291828)
- Lithium Chloride inhibits the reaction [Chlorpyrifos promotes the reaction [Tretinoin results in increased fat cell differentiation]], in Embryo, Mammalian, Cell Line, Tumor (PMID 28291828)
- Lithium Chloride inhibits the reaction [Tretinoin results in increased fat cell differentiation], in Embryo, Mammalian, Cell Line, Tumor (PMID 28291828)
- Tretinoin inhibits the reaction [[Ascorbic Acid co-treated with beta-glycerophosphoric acid co-treated with Dexamethasone co-treated with INS protein] results in increased fat cell differentiation], in Bone Marrow, Stromal Cells, Cells, Cultured (PMID 32473317)
- Tretinoin inhibits the reaction [[Dexamethasone co-treated with 1-Methyl-3-isobutylxanthine co-treated with INS protein] results in increased fat cell differentiation], in 3T3-L1 Cells (PMID 32473317)
- Tretinoin promotes the reaction [[Dexamethasone co-treated with 1-Methyl-3-isobutylxanthine co-treated with INS protein] results in increased fat cell differentiation], in Skull, Bone Marrow, Stromal Cells, Cell Line (PMID 32473317)
- Tretinoin results in increased fat cell differentiation, in Embryo, Mammalian, Cell Line, Tumor (PMID 28291828)
- Tretinoin affects fatty acid metabolic process, in Fetus, Palate (PMID 37278767)
- [Tretinoin affects fatty acid metabolic process] which results in decreased abundance of 10-hydroxydecanoic acid, in Fetus, Palate (PMID 37278767)
- Tretinoin affects glutathione metabolic process, in Fetus, Palate (PMID 37278767)
- [Tretinoin affects glutathione metabolic process] which results in decreased abundance of S-hydroxymethylglutathione, in Fetus, Palate (PMID 37278767)
- Tretinoin affects lactone metabolic process, in Fetus, Palate (PMID 37278767)
- [Tretinoin affects lactone metabolic process] which results in decreased abundance of galactono-1,4-lactone, in Fetus, Palate (PMID 37278767)
- Tretinoin inhibits the reaction [Dietary Fats promotes the reaction [Lead results in decreased learning]] (PMID 34742682)
- Tretinoin inhibits the reaction [Lead promotes the reaction [Dietary Fats results in decreased learning]] (PMID 34742682)
- Tretinoin results in increased leukocyte migration involved in inflammatory response, in Epidermis (PMID 25240866)
- [NR5A1 protein co-treated with Tretinoin co-treated with 8-Bromo Cyclic Adenosine Monophosphate] results in increased Leydig cell differentiation, in Embryonic Stem Cells (PMID 22927073)
- Chlorpyrifos promotes the reaction [Tretinoin results in increased lipid storage], in Embryo, Mammalian, Cell Line, Tumor (PMID 28291828)
- Lithium Chloride inhibits the reaction [Chlorpyrifos promotes the reaction [Tretinoin results in increased lipid storage]], in Embryo, Mammalian, Cell Line, Tumor (PMID 28291828)
- Lithium Chloride inhibits the reaction [Tretinoin results in increased lipid storage], in Embryo, Mammalian, Cell Line, Tumor (PMID 28291828)
- Tretinoin results in increased lipid storage, in Embryo, Mammalian, Cell Line, Tumor (PMID 28291828)
- 2-(4-nitrophenyl)-4-(4-fluorophenyl)-5-(4-pyridinyl)-1H-imidazole inhibits the reaction [Tretinoin results in increased MAP kinase activity], in Blastocyst, Cell Line (PMID 21626648)
- Tretinoin results in increased MAP kinase activity, in Blastocyst, Cell Line (PMID 21626648)
- Tretinoin results in increased membrane lipid catabolic process, in Leydig Cells, Cell Line (PMID 18668354)
- Tretinoin inhibits the reaction [Dietary Fats promotes the reaction [Lead results in decreased memory]] (PMID 34742682)
- Tretinoin inhibits the reaction [Lead promotes the reaction [Dietary Fats results in decreased memory]] (PMID 34742682)
- [Cadmium affects metabolic process] which results in increased abundance of Tretinoin, in Brain (PMID 34381081)
- Tretinoin results in increased mitotic cell cycle, in Testis, Spermatogonia (PMID 6129843)
- Tretinoin results in decreased myotube cell development, in Myoblasts, Cell Line (PMID 34464682)
- [Tretinoin co-treated with Bucladesine] results in increased neuroblast differentiation, in Neurons, Cell Line, Tumor (PMID 29665406)
- perfluorooctane sulfonic acid inhibits the reaction [Tretinoin results in increased neurogenesis], in Brain, Tumor Cells, Cultured (PMID 23948355)
- perfluorooctanoic acid inhibits the reaction [Tretinoin results in increased neurogenesis], in Brain, Tumor Cells, Cultured (PMID 23948355)
- Tretinoin promotes the reaction [1,2-dilauroylphosphatidylcholine promotes the reaction [CD 437 promotes the reaction [[ASCL1 protein co-treated with POU3F2 protein co-treated with NEUROG2 protein] results in increased neurogenesis]]], in Embryonic Structures, Fibroblasts, Cells, Cultured (PMID 24459144)
- Tretinoin promotes the reaction [[ASCL1 protein co-treated with POU3F2 protein co-treated with NEUROG2 protein] results in increased neurogenesis], in Embryonic Structures, Fibroblasts, Cells, Cultured (PMID 24459144)
- Tretinoin promotes the reaction [CD 437 promotes the reaction [[ASCL1 protein co-treated with POU3F2 protein co-treated with NEUROG2 protein] results in increased neurogenesis]], in Embryonic Structures, Fibroblasts, Cells, Cultured (PMID 24459144)
- Tretinoin promotes the reaction [NR5A2 protein promotes the reaction [[ASCL1 protein co-treated with POU3F2 protein co-treated with NEUROG2 protein] results in increased neurogenesis]], in Embryonic Structures, Fibroblasts, Cells, Cultured (PMID 24459144)
- Tretinoin promotes the reaction [RARG protein promotes the reaction [[ASCL1 protein co-treated with POU3F2 protein co-treated with NEUROG2 protein] results in increased neurogenesis]], in Embryonic Structures, Fibroblasts, Cells, Cultured (PMID 24459144)
- Tretinoin promotes the reaction [RARG protein promotes the reaction [NR5A2 protein promotes the reaction [[ASCL1 protein co-treated with POU3F2 protein co-treated with NEUROG2 protein] results in increased neurogenesis]]], in Embryonic Structures, Fibroblasts, Cells, Cultured (PMID 24459144)
- Tretinoin results in increased neurogenesis, in Brain, Tumor Cells, Cultured (PMID 23948355)
- Tretinoin results in increased neuron differentiation, in Embryonic Stem Cells (PMID 30951980)
- Tretinoin results in increased neuron differentiation, in Embryo, Mammalian, Neural Stem Cells, Cell Line (PMID 34627992)
- Tretinoin results in increased neuron differentiation, in Neurons, Cell Line, Tumor, Motor Neurons (PMID 30114691)
- [Tretinoin results in increased neuron differentiation] which results in decreased expression of KCNN4 mRNA, in Neurons, Cell Line, Tumor, Motor Neurons (PMID 30114691)
- [Tretinoin results in increased neuron differentiation] which results in decreased expression of KCNN4 protein, in Neurons, Cell Line, Tumor, Motor Neurons (PMID 30114691)
- [Tretinoin results in increased neuron differentiation] which results in increased expression of ASCL1 mRNA, in Embryo, Mammalian, Neural Stem Cells, Cell Line (PMID 34627992)
- [Tretinoin results in increased neuron differentiation] which results in increased expression of DCX mRNA, in Embryo, Mammalian, Neural Stem Cells, Cell Line (PMID 34627992)
- [Tretinoin results in increased neuron differentiation] which results in increased expression of MAP2 mRNA, in Embryo, Mammalian, Neural Stem Cells, Cell Line (PMID 34627992)
- [Tretinoin results in increased neuron differentiation] which results in increased expression of SYP mRNA, in Embryo, Mammalian, Neural Stem Cells, Cell Line (PMID 34627992)
- [Tretinoin results in increased neuron differentiation] which results in increased expression of TH mRNA, in Embryo, Mammalian, Neural Stem Cells, Cell Line (PMID 34627992)
- [Tretinoin results in increased neuron differentiation] which results in increased expression of TUBB3 mRNA, in Embryo, Mammalian, Neural Stem Cells, Cell Line (PMID 34627992)
- [Tretinoin results in increased neuron differentiation] which results in increased expression of TUBB3 protein, in Neurons, Cell Line, Tumor, Motor Neurons (PMID 30114691)
- Tretinoin inhibits the reaction [Scopolamine results in decreased neuron projection development], in Neurons, Cell Line, Tumor (PMID 27346436)
- Tretinoin inhibits the reaction [Tetradecanoylphorbol Acetate results in increased ornithine catabolic process, by decarboxylation], in Fibroblasts, Cell Line (PMID 2884032)
- [Paraquat co-treated with Tretinoin] results in increased positive regulation of cell differentiation, in Cell Line, Tumor (PMID 20609355)
- RARG gene mutant form inhibits the reaction [Tretinoin results in decreased positive regulation of cell population proliferation], in Keratinocytes, Cell Line, Transformed (PMID 10748128)
- Tretinoin results in decreased positive regulation of cell population proliferation, in Keratinocytes, Cell Line, Transformed (PMID 10748128)
- Tretinoin results in decreased positive regulation of cell population proliferation, in Melanocytes, Cell Line, Tumor (PMID 2884032)
- RARG gene mutant form inhibits the reaction [Tretinoin results in decreased positive regulation of DNA-binding transcription factor activity], in Keratinocytes, Cell Line, Transformed (PMID 10748128)
- Tretinoin inhibits the reaction [CREBBP results in increased positive regulation of DNA-binding transcription factor activity], in Keratinocytes, Cell Line, Transformed (PMID 10748128)
- Tretinoin inhibits the reaction [EP300 results in increased positive regulation of DNA-binding transcription factor activity], in Keratinocytes, Cell Line, Transformed (PMID 10748128)
- Tretinoin inhibits the reaction [[FOS co-treated with JUN] results in increased positive regulation of DNA-binding transcription factor activity], in Keratinocytes, Cell Line, Transformed (PMID 10748128)
- Tretinoin inhibits the reaction [FOS results in increased positive regulation of DNA-binding transcription factor activity], in Keratinocytes, Cell Line, Transformed (PMID 10748128)
- Tretinoin inhibits the reaction [JUN results in increased positive regulation of DNA-binding transcription factor activity], in Keratinocytes, Cell Line, Transformed (PMID 10748128)
- Tretinoin results in decreased positive regulation of DNA-binding transcription factor activity, in Keratinocytes, Cell Line, Transformed (PMID 10748128)
- Tretinoin results in increased positive regulation of epithelial cell differentiation, in Embryo, Mammalian, Testis, Epithelial Cells, Cell Line, Tumor (PMID 2884032)
- arsenite inhibits the reaction [Tretinoin results in increased positive regulation of neuron differentiation], in Neural Stem Cells, Cell Line, Tumor (PMID 25547999)
- Taurine inhibits the reaction [arsenite inhibits the reaction [Tretinoin results in increased positive regulation of neuron differentiation]], in Neural Stem Cells, Cell Line, Tumor (PMID 25547999)
- Tretinoin affects positive regulation of neuron differentiation, in Embryonic Stem Cells, Cell Line (PMID 22466603)
- Tretinoin results in increased positive regulation of neuron differentiation, in Neural Stem Cells, Cell Line, Tumor (PMID 25547999)
- arsenite inhibits the reaction [Tretinoin results in increased positive regulation of neuron projection development], in Neural Stem Cells, Cell Line, Tumor (PMID 25547999)
- Taurine inhibits the reaction [arsenite inhibits the reaction [Tretinoin results in increased positive regulation of neuron projection development]], in Neural Stem Cells, Cell Line, Tumor (PMID 25547999)
- Tretinoin results in increased positive regulation of neuron projection development, in Neural Stem Cells, Cell Line, Tumor (PMID 25547999)
- Tretinoin results in increased positive regulation of retinoic acid receptor signaling pathway, in Embryo, Mammalian, Fibroblasts, Cell Line (PMID 26820057)
- Tretinoin results in increased positive regulation of retinoic acid receptor signaling pathway, in Embryonic Stem Cells, Cell Line (PMID 27693483)
- AGN 193109 inhibits the reaction [Indinavir promotes the reaction [Tretinoin inhibits the reaction [[INS protein co-treated with Rosiglitazone] results in increased positive regulation of sequestering of triglyceride]]], in Embryo, Mammalian, Fibroblasts, Cell Line, Tumor (PMID 10704935)
- Indinavir promotes the reaction [Tretinoin inhibits the reaction [[INS protein co-treated with Rosiglitazone] results in increased positive regulation of sequestering of triglyceride]], in Embryo, Mammalian, Fibroblasts, Cell Line, Tumor (PMID 10704935)
- Tretinoin inhibits the reaction [[INS protein co-treated with Rosiglitazone] results in increased positive regulation of sequestering of triglyceride], in Embryo, Mammalian, Fibroblasts, Cell Line, Tumor (PMID 10704935)
- Tretinoin results in decreased positive regulation of stem cell differentiation, in Embryonic Stem Cells, Cells, Cultured (PMID 25786529)
- [mono-(2-ethylhexyl)phthalate co-treated with Tretinoin] results in increased positive regulation of testosterone secretion, in Testis, Microphysiological Systems (PMID 36189433)
- Tretinoin inhibits the reaction [Hydrogen Peroxide results in increased proteolysis], in Embryo, Mammalian, Fibroblasts (PMID 22308036)
- Tretinoin affects regulation of gastrulation, in Embryoid Bodies, Embryonal Carcinoma Stem Cells (PMID 28184906)
- Tretinoin results in increased regulation of organ growth, in Epidermis (PMID 15866332)
- [ATG5 protein affects retinoic acid metabolic process] which affects the abundance of Tretinoin, in Testis (PMID 37506864)
- Cadmium promotes the reaction [[ATG5 protein affects retinoic acid metabolic process] which affects the abundance of Tretinoin], in Testis (PMID 37506864)
- AHR protein affects the reaction [[Tetrachlorodibenzodioxin affects retinoid metabolic process] which results in increased abundance of Tretinoin], in Liver (PMID 33607186)
- [Tetrachlorodibenzodioxin affects retinoid metabolic process] which results in increased abundance of Tretinoin, in Liver (PMID 33607186)
- Tretinoin affects roof of mouth development, in Palate (PMID 32633565)
- Tretinoin affects roof of mouth development, in Mouth (PMID 40024514)
- mono-(2-ethylhexyl)phthalate promotes the reaction [Tretinoin results in decreased seminiferous tubule development], in Testis, Microphysiological Systems (PMID 36189433)
- Tretinoin results in decreased seminiferous tubule development, in Testis, Microphysiological Systems (PMID 36189433)
- Tretinoin results in increased somatic motor neuron differentiation, in Motor Neurons, Hybrid Cells (PMID 28085149)
- Tretinoin affects spermatogenesis, in Testis (PMID 21228214)
- Tretinoin results in increased spermatogenesis, in Testis (PMID 6129843)
- Tretinoin results in increased stem cell differentiation, in Embryonic Stem Cells (PMID 30442713)
- [Tretinoin results in increased stem cell differentiation] which results in increased degradation of SOX2 protein modified form, in Embryonic Stem Cells (PMID 30442713)
